One subsystem of iCstr1115FB23 (BioModels MODEL2304270002), a genome-scale metabolic model of Corynebacterium striatum: 14 reactions and 16 genes.

1. Methylglyoxal synthase, EC 4.2.3.3
   Dihydroxyacetone phosphate -> Methylglyoxal + Phosphate  (default)
   Genes: none (spontaneous)

2. Aldose reductase (methylglyoxal), EC 1.1.1.-
   H+ + Methylglyoxal + NADPH -> Acetol cytosol + NADP+  (default)
   Genes: I6I72_RS10370 [I6I72_10370]

3. 2-Oxobutanoate formate lyase, EC 2.3.1.54
   2-Oxobutanoate + CoA -> Formate + Propanoyl-CoA  (default)
   Genes: I6I72_RS09940 [I6I72_09940] or (I6I72_RS09940 [I6I72_09940] and pflA [I6I72_09950])

4. 2-methylcitrate synthase, EC 2.3.3.5
   H2O + Oxaloacetate + Propanoyl-CoA -> 2-Methylcitrate + CoA + H+  (default)
   Genes: I6I72_RS04055 [I6I72_04055]

5. 2-methylcitrate dehydratase, EC 4.2.1.79
   2-Methylcitrate -> Cis-2-Methylaconitate + H2O  (default)
   Genes: prpD [I6I72_04065]

6. 2-methylisocitrate dehydratase, EC 4.2.1.99
   Cis-2-Methylaconitate + H2O <-> Methylisocitrate  (default)
   Genes: can [I6I72_00570]

7. Methylisocitrate lyase, EC 4.1.3.30
   Methylisocitrate <-> Pyruvate + Succinate  (default)
   Genes: prpB [I6I72_04060]

8. Succinyl-CoA synthetase (ADP-forming), EC 6.2.1.5
   ATP + CoA + Succinate <-> ADP + Phosphate + Succinyl-CoA  (default)
   Genes: I6I72_RS09645 [I6I72_09645] or (sucD [I6I72_07180] and sucC [I6I72_07185])

9. Propanoyl-CoA:NADP+ 2-oxidoreductase, EC 1.3.1.-, 1.3.1.84
   NADP+ + Propanoyl-CoA <-> H+ + NADPH + Propenoyl-CoA  (default)
   Genes: I6I72_RS08055 [I6I72_08055]

10. Propionyl-CoA carboxylase, EC 6.4.1.3
   ATP + Bicarbonate + Propanoyl-CoA -> ADP + H+ + (S)-Methylmalonyl-CoA + Phosphate  (default)
   Genes: I6I72_RS03985 [I6I72_03985] and I6I72_RS04030 [I6I72_04030]

11. Methylmalonyl-CoA decarboxylase, EC 4.1.1.41, 4.1.1.9
   H+ + (S)-Methylmalonyl-CoA -> CO2 + Propanoyl-CoA  (default)
   Genes: I6I72_RS08580 [I6I72_08580]

12. Phosphate acetyltransferase, EC 2.3.1.222, 2.3.1.8
   Phosphate + Propanoyl-CoA -> CoA + Propanoyl phosphate  (default)
   Genes: pta [I6I72_09050]

13. Acetyl-CoA carboxylase, EC 6.4.1.2
   Acetyl-CoA + ATP + Bicarbonate -> ADP + H+ + Malonyl CoA + Phosphate  (default)
   Genes: I6I72_RS04030 [I6I72_04030] or I6I72_RS03790 [I6I72_03790]

14. Malonyl-CoA Decarboxylase cytoplasmic, EC 4.1.1.9
   H+ + Malonyl CoA -> Acetyl-CoA + CO2  (default)
   Genes: I6I72_RS08580 [I6I72_08580] and I6I72_RS03985 [I6I72_03985] and I6I72_RS04030 [I6I72_04030]

Genes: I6I72_RS04030, I6I72_RS03790, I6I72_RS10370, I6I72_RS08580, I6I72_RS03985, prpD, prpB, I6I72_RS04055, can, I6I72_RS09940, pflA, I6I72_RS08055, pta, I6I72_RS09645, sucD, sucC

Subsystem: Propanoate metabolism